MNXR178349: RXN-9687.c

Reaction: osthenol (MNXM20099) = umbelliferone (MNXM2293)
Not balanced or not checked.
Compounds:
- osthenol (MNXM20099; chebi:81485), C14H14O3, charge 0, SMILES CC(C)=CCC1=C2OC(=O)C=CC2=CC=C1O
- umbelliferone (MNXM2293; chebi:27510), C9H6O3, charge 0, SMILES O=C1C=CC2=CC=C(O)C=C2O1

The same reaction in each source database:
- ModelSEED rxn28491 (RXN-9687.c): Umbelliferone = Osthenol
